Pathway figure: Notch signaling pathway: architecture, disease, and therapeutics
Paper: Notch signaling pathway: architecture, disease, and therapeutics. Binghan Zhou, et al. Signal Transduct Target Ther. 2022;7:95. PMC8948217, F5
Possible Homo sapiens genes, matched automatically to the figure's text: GATA3, FOXP3, EOMES, GZMB, CXCL5, CCL2, TAM
Possible Mus musculus genes, matched automatically to the figure's text: Gata3, Foxp3, Eomes, Gzmb, Cxcl5, Ccl2

Caption: NOTCH signaling pathway in antitumor immunity. NOTCH signaling plays important roles in both tumor-suppressive and tumor-promoting immune cells. NOTCH signaling promotes the differentiation of many immune cells. DLL and JAG mediate both similar and distinct effects. DC, dendritic cell; CD8T, CD8+ T cell; MDSC, myeloid-derived suppressor cell; CD4T, CD4+ T cell; Th1, type1 T helper cell; Th2, type2 T helper cell; Treg, regulatory T cell; TAM, tumor-associated macrophage; TAN, tumor-associated neutrophil; PD-1, programmed death-1; EOMES, eomesodermin; GZMB, granzyme B; DLL, delta-like ligand; CCL2, C-C motif chemokine ligand 2
